Organism: Homo sapiens
EC: 3.6.4.13
Specific function: Unwinds double-stranded DNA and RNA in a 3' to 5' direction. Alteration of secondary structure may subsequently influence interactions with proteins or other nucleic acids. Functions as a transcriptional activator. Component of the CRD-mediated complex that promotes MYC mRNA stability. Involved with LARP6 in the stabilization of type I collagen mRNAs for CO1A1 and CO1A2.

## Associated metabolites
Adenosine triphosphate; Water; ADP; Phosphate

## Gene Ontology
Biological process: mRNA splicing, via spliceosome; CRD-mediated mRNA stabilization; cellular response to heat
Cellular component: nucleolus; centrosome; nucleoplasm; ribonucleoprotein complex; CRD-mediated mRNA stability complex
Molecular function: ATP binding; DNA binding; ATP-dependent DNA helicase activity; double-stranded RNA binding; ATP-dependent RNA helicase activity

Protein: ATP-dependent RNA helicase A (gene DHX9, UniProt Q08211, HMDBP11707, locus 1q25); also called RHA, DEAH box protein 9, Leukophysin, Nuclear DNA helicase II, LKP, NDH II